Transcription factor: ZNF671 (zinc finger protein 671)
Species: Homo sapiens
Database: OmniPath curated transcription factor targets

Targets, with the resources that list them (1):
- CDKN2A (cyclin dependent kinase inhibitor 2A): CollecTRI, DoRothEA, HTRI, HTRIdb; PMID 19340300
